Possible Homo sapiens genes, matched automatically to the figure's text: DPP4, AGT, TNF, TLR4, FABP4, SLC2A4, IL10, PLAU, MAP3K5, PPARA, PPARG, PPP4R3A, IL17A, EGFR, FASN, RBP4, SLC2A14, PPARGC1A, LIPE

Caption: Ingenuity pathway analysis (IPA) of DPP4 and RBP4. (A) IPA investigated the molecular pathways of DPP4 involved in NAFLD and NASH. All identified pathways of RBP4 were screened individually. Representative canonical pathways of RBP4 are associated with other related genes and molecules of NAFLD and NASH. Functional relationships of these genes, molecules and DPP4 are depicted using straight lines with arrows. DPP4 is functionally related to 1. FXR/RXR signaling; 2. Hepatic fibrosis signaling; 3. Hepatic stellate cell activation; 4. Adipogenesis pathway; 5. p38-AMPK signaling and 6. NF-κB signaling (Right). (B) IPA investigated the molecular pathways of RBP4 involved in NAFLD and NASH. All identified pathways of RBP4 were screened individually (left). Representative canonical pathways of RBP4 are associated with other related genes and molecules of NAFLD and NASH. Functional relationships of these genes and RBP4 are depicted using straight lines with arrows. RBP4 is functionally related to 1. FXR/RXR signaling; 2. Hepatic fibrosis signaling; 3. Hepatic stellate cell activation; 4. LXR/RXR pathway and 5. NF-κB signaling (Right). Solid lines show direct regulation while dotted lines depict indirect interactions. SLC2A4, Solute carrier family 2 member 4; MAP3k5, Mitogen-activated protein kinase kinase kinase 5; AGT, Angiotensinogen.
Paper: Regulatory network and interplay of hepatokines, stellakines, myokines and adipokines in nonalcoholic fatty liver diseases and nonalcoholic steatohepatitis. Bing Yang, et al. Front Endocrinol (Lausanne). 2022;13:1007944. PMC9578007, F2
Pathway figure: Regulatory network and interplay of hepatokines, stellakines, myokines and adipokines in nonalcoholic fatty liver diseases and nonalcoholic steatohepatitis
